Pathway: UDP-4-deoxy-4-formamido-beta-L-arabinose biosynthesis
Organism: Klebsiella variicola (strain 342) (Klebsiella pneumoniae)

Class: Nucleotide-sugar biosynthesis

Sub-pathway: UDP-4-deoxy-4-formamido-beta-L-arabinose from UDP-alpha-D-glucuronate
Step 1 of 3: Bifunctional polymyxin resistance protein ArnA, gene arnA (KPK_0268), UniProt B5XTK9, EC 2.1.2.13, 1.1.1.305
  UDP-alpha-D-glucuronate + NAD(+) = UDP-beta-L-threo-pentopyranos-4-ulose + CO2 + NADH [RHEA:24702]
  UDP-4-amino-4-deoxy-beta-L-arabinose + (6R)-10-formyltetrahydrofolate = UDP-4-deoxy-4-formamido-beta-L-arabinose + (6S)-5,6,7,8-tetrahydrofolate + H(+) [RHEA:24706]
  Function: Bifunctional enzyme that catalyzes the oxidative decarboxylation of UDP-glucuronic acid (UDP-GlcUA) to UDP-4-keto-arabinose (UDP-Ara4O) and the addition of a formyl group to UDP-4-amino-4-deoxy-L-arabinose (UDP-L-Ara4N) to form UDP-L-4-formamido-arabinose (UDP-L-Ara4FN). The modified arabinose is attached to lipid A and is required for resistance to polymyxin and cationic antimicrobial peptides.
  Evidence for the pathway: by sequence model
Step 2 of 3: UDP-4-amino-4-deoxy-L-arabinose--oxoglutarate aminotransferase, gene arnB (KPK_0266), UniProt B5XTK7, EC 2.6.1.87
  UDP-4-amino-4-deoxy-beta-L-arabinose + 2-oxoglutarate = UDP-beta-L-threo-pentopyranos-4-ulose + L-glutamate [RHEA:24710]
  Cofactors: pyridoxal 5'-phosphate
  Evidence for the pathway: by sequence model
Step 3 of 3: Bifunctional polymyxin resistance protein ArnA, gene arnA (KPK_0268), UniProt B5XTK9, EC 2.1.2.13, 1.1.1.305
  UDP-alpha-D-glucuronate + NAD(+) = UDP-beta-L-threo-pentopyranos-4-ulose + CO2 + NADH [RHEA:24702]
  UDP-4-amino-4-deoxy-beta-L-arabinose + (6R)-10-formyltetrahydrofolate = UDP-4-deoxy-4-formamido-beta-L-arabinose + (6S)-5,6,7,8-tetrahydrofolate + H(+) [RHEA:24706]
  Function: Bifunctional enzyme that catalyzes the oxidative decarboxylation of UDP-glucuronic acid (UDP-GlcUA) to UDP-4-keto-arabinose (UDP-Ara4O) and the addition of a formyl group to UDP-4-amino-4-deoxy-L-arabinose (UDP-L-Ara4N) to form UDP-L-4-formamido-arabinose (UDP-L-Ara4FN). The modified arabinose is attached to lipid A and is required for resistance to polymyxin and cationic antimicrobial peptides.
  Evidence for the pathway: by sequence model
